DUSP2
Type: protein
Organism: Homo sapiens
Identifier: Q05923
Protein name: Dual specificity protein phosphatase 2

Targets:
DUSP2 down-regulates MAPK1 by dephosphorylation. PMID 8626452
DUSP2 down-regulates MAPK14 by dephosphorylation. PMID 8626452
DUSP2 down-regulates the activity of MAPK4 by dephosphorylation. PMID 28252035
DUSP2 down-regulates the activity of MAPK6 by dephosphorylation. PMID 28252035